SynGO synapse annotation of Cpne4
GO-CAM causal activity model. Organism: Mus musculus.
Rationale: Cultured hippocampal neurons were immunostained for endogenous CPNE4, pre-synaptic marker protein synaptophysin (SYP) and postsynaptic marker PSD95 (DLG4). Confocal microscopy confirmed synaptic localization for CPNE4 by partial co-localization with both marker proteins. The data does not support a more specific annotation to either pre- or post-synaptic compartments. --- The experimental data annotated here will be included in an upcoming manuscript (by the SynGO consortium) that describes the SynGO 1.2 update, when a PMID is available this annotation will be updated with the respective reference.. Experimental description: Microscopy experiments were performed in cultured hippocampal mouse neurons. antibody: Abcam, Ab237627, Rabbit, poly

Annotated activities:
1. activity of Cpne4 [PMID 31171447]
   occurs in: synapse (part of glutamatergic synapse (part of hippocampal formation)) [PMID 31171447]

Gene products: Cpne4